RHEA:45152: 3-hydroxy-3-(methylsulfanyl)propanoyl-CoA = 3-oxopropanoyl-CoA + methanethiol

Left side:
- 3-hydroxy-3-(methylsulfanyl)propanoyl-CoA [3-hydroxy-3-(methylthio)propanoyl-CoA(4−)]: CHEBI:84995; formula C25H38N7O18P3S2, charge -4; SMILES CSC(O)CC(=O)SCCNC(=O)CCNC(=O)[C@H](O)C(C)(C)COP(=O)([O-])OP(=O)([O-])OC[C@H]1O[C@@H](n2cnc3c(N)ncnc32)[C@H](O)[C@@H]1OP(=O)([O-])[O-]
Right side:
- 3-oxopropanoyl-CoA [3-oxopropanoyl-CoA(4−)]: CHEBI:84996; formula C24H34N7O18P3S, charge -4; SMILES CC(C)(COP(=O)([O-])OP(=O)([O-])OC[C@H]1O[C@@H](n2cnc3c(N)ncnc32)[C@H](O)[C@@H]1OP(=O)([O-])[O-])[C@@H](O)C(=O)NCCC(=O)NCCSC(=O)CC=O
- methanethiol: CHEBI:16007; formula CH4S, charge 0; SMILES CS
Reaction SMILES (left to right): CSC(O)CC(=O)SCCNC(=O)CCNC(=O)[C@H](O)C(C)(C)COP(=O)([O-])OP(=O)([O-])OC[C@H]1O[C@@H](N2C=NC3=C2N=CN=C3N)[C@H](O)[C@@H]1OP(=O)([O-])[O-]>>CC(C)(COP(=O)([O-])OP(=O)([O-])OC[C@H]1O[C@@H](N2C=NC3=C2N=CN=C3N)[C@H](O)[C@@H]1OP(=O)([O-])[O-])[C@@H](O)C(=O)NCCC(=O)NCCSC(=O)CC=O.CS
Status: approved, chemically balanced.
Cross-references: MetaCyc RXN-16011; KEGG R10946
Comment: RHEA:45152 part of RHEA:45144

Enzymes curated in Swiss-Prot (1 proteins, 1 organisms):
- Ruegeria pomeroyi (strain ATCC 700808 / DSM 15171 / DSS-3) (Silicibacter pomeroyi): dmdD, Methylthioacryloyl-CoA hydratase (Q5LLW6; physiological direction left-to-right; experimental; PMID:23704947)

Literature: PMID:23704947
